EC 2.7.8.B14: ceramide ethanolamine phosphotransferase (BRENDA)

Vacaru, A.M.; van den Dikkenberg, J.; Ternes, P.; Holthuis, J.C. Ceramide phosphoethanolamine biosynthesis in Drosophila is mediated by a unique ethanolamine phosphotransferase in the Golgi lumen (2013), J. Biol. Chem., 288, 11520-11530.
Organisms: Drosophila melanogaster
Protein: Cpes (O77475)
Natural substrates and products: a ceramide + a phosphatidylethanolamine -> a ceramide phosphoethanolamine + a 1,2-diacyl-sn-glycerol
Substrates and products: a ceramide + a phosphatidylethanolamine -> a ceramide phosphoethanolamine + a 1,2-diacyl-sn-glycerol (assay substrate is C6-NBD-ceramide)
Metals and ions: Mn2+ (the enzyme activity is strictly dependent on the presence of Mn2+ ions)
Function: evolution (insect-specific CPE synthase belongs to a novel branch of CDP-alcohol phosphotransferases with unique membrane topology. CPE synthase constitutes a new branch within the CDP-alcohol phosphotransferase superfamily with homologues in Arthropoda (insects, spiders, mites, scorpions), Cnidaria (Hydra, sea anemones), and Mollusca (oysters) but not in most other animal phyla. The enzyme resides in the Golgi complex with its active site facing the lumen, contrary to the membrane topology of other CDPalcohol phosphotransferases); malfunction (depletion of dCCS4 caused a major (about 60%) reduction in CPES activity. When incubated with CDP-[14C]Eth in the presence of Mn2+ ions, lysates of dCCS4-depleted cells synthesize only a minor (about 25%) fraction of the radiolabeled CPE formed in lysates of control (dsGFP-treated) cells. In addition, loss of dCCS4 causes a substantial drop in de novo synthesis of CPE, accompanied by a defect in cell growth); metabolism (ceramide phosphoethanolamine (CPE) is the principal membrane sphingolipid. The corresponding CPE synthase shares mechanistic features with enzymes mediating phospholipid biosynthesis via the Kennedy pathway, e.g. EC 2.7.8.2. Drosophila lacks the phosphocholine-containing sphingomyelin (SM) found in mammalian membranes and instead synthesizes ceramide phosphoethanolamine (CPE). SMS2, EC 2.7.8.27, is a bifunctional enzyme that produces both SM and CPE, SMS2 likely accounts for the plasma membrane-resident CPE synthase activity); physiological function (CDP-ethanolamine:ceramide ethanolamine phosphotransferase is the enzyme responsible for bulk production of ceramide phosphoethanolamine (CPE) in Drosophila. The smaller crosssectional area of the phosphoethanolamine headgroup in CPE allows a closer contact between these molecules in comparison with SM, promoting membrane viscosity. Contrary to sphingomyelin, CPE does not interact favorably with cholesterol and fails to form sterol-rich domains in model bilayers. The addition of CDP-Eth to lysates of HeLa cells expressing dCCS4 caused a dramatic increase in NBD-CPE formation. Drosophila S2 cells require dCCS4 for CDP-Eth-dependent CPE production and growth)
Localisation: Golgi membrane (the enzyme resides in the Golgi complex with its active site facing the lumen); plasma membrane (at high expression level)
pH optimum: 7 (assay at)
Temperature optimum: 27 °C (assay at)
Cloning: gene CG4585, DNA and amino acid sequence determination and analysis, phylogenetic analysis, recombinant expression from vector mammalian expression vector pcDNA3.1/V5-His-TOPO in HeLa cells and in Drosophila S2 cells
Names used: CCS; CDP-Eth:ceramide ethanolamine phosphotransferase; CDP-ethanolamine:ceramide ethanolamine phosphotransferase; ceramide ethanolamine phosphotransferase; CG4585; CPE synthase; cpeS; dCCS4; monofunctional CPE synthase; PE:ceramide ethanolamine phosphotransferase